DCX DET1-COP1
Type: complex
Organism: Homo sapiens
Identifier: SIGNOR-C24
Members: RBX1, CUL4A, DDB1, DET1, COP1

Targets:
DCX DET1-COP1 (complex) destabilizes JUN by polyubiquitination. PMID 14739464
DCX DET1-COP1 (complex) destabilizes TRiC (complex) by polyubiquitination. PMID 24298020
DCX DET1-COP1 (complex) destabilizes CRTC2 by ubiquitination at Lys212, Lys629. PMID 17805301